EC 3.1.6.13: iduronate-2-sulfatase (BRENDA) (part 1 of 3)
Reaction: L-iduronate-2-sulfate + H2O = L-iduronate + sulfate
Class: Hydrolases > Acting on ester bonds > Sulfuric-ester hydrolases
Synonyms: chondroitinsulfatase, idurono-2-sulfatase, iduronide-2-sulfate sulfatase, iduronate-2-sulfatase, sulfatase, L-idurono-, L-idurono sulfate sulfatase, iduronate sulfatase, sulfo-L-iduronate sulfatase, L-iduronate 2-sulfate sulfatase, 2-sulfo-L-iduronate 2-sulfatase, iduronate-2-sulfate sulfatase, iduronate sulfate sulfatase, sulfoiduronate sulfohydrolase, Hunter corrective factor, iduronate-2-sulphatase, IDS, iduronate 2-sulfate sulfatase-like, IDS-Like, idursulfase, iduronate 2-sulfatase, I2S, IDS-like enzyme, iduronate 2-sulfate-like enzyme, elaprase
KEGG pathways: Glycosaminoglycan degradation
MetaCyc pathways: heparin degradation

Protein in Homo sapiens: 2 forms: A, B [Di Natale 1981]; several molecular species [Yutaka 1982]; studied in [Wasteson 1982, Lissens 1984, Di Natale 1985, Bach 1973, Sjoberg 1973, Bielicki 1990, Bielicki 1993, Petruschka 1994, Millat 1997, Villani 2000, Bonuccelli 2001, Daniele 2002, Kim 2003, Pan 2000, Parkinson 2004, Bhattacharyya 2007, Sukegawa-Hayasaka 2006, Lau 2008, Cordoba-Ruiz 2009, Polito 2009, Piquer 2009, Lu 2010, Lualdi 2010, Jones 2009, Schwartz 2009]; studied in [Araya 2009, Okuyama 2010, Muenzer 2009, Lu 2011, Sosa 2011, Morales-Alvarez 2013, Zuber 2014]; multiple forms: A, B, C [Archer 1982]; IDS (P22304) [Parkinson-Lawrence 2005, Keeratichamroen 2008, Pimentel 2018, Lee 2015, Mashima 2018, Demydchuk 2017, Saito 2016]; almost total absence of iduronate-2-sulfatase in patients with mucopolysaccharidosis type II compared with control [Dean 2006]; Taiwanese patients with mucopolysaccharidosis type II [Lin 2006]; patients with mucopolysaccharidosis type II [Chang 2007]; Portuguese patients with mucopolysaccharidosis type II [Alves 2006]; patients with mucopolysaccharidosis II [Lualdi 2006]
Natural substrates and products in Homo sapiens: dermatan sulfate + H2O -> dermatan + sulfate [Di Natale 1981, Yutaka 1982, Wasteson 1982, Archer 1982, Lissens 1984, Di Natale 1985, Bach 1973, Sjoberg 1973, Bielicki 1990, Bielicki 1993, Petruschka 1994, Millat 1997]; heparan sulfate + H2O -> dermatan + sulfate [Di Natale 1981, Yutaka 1982, Wasteson 1982, Archer 1982, Lissens 1984, Di Natale 1985, Bach 1973, Sjoberg 1973, Bielicki 1990, Bielicki 1993, Petruschka 1994, Millat 1997]; heparin + H2O -> desulfated heparin + sulfate [Di Natale 1981, Yutaka 1982, Wasteson 1982, Archer 1982, Lissens 1984, Di Natale 1985, Bach 1973, Sjoberg 1973, Bielicki 1990, Bielicki 1993, Petruschka 1994, Millat 1997]; the enzyme is responsible for heparin sulfate and dermatan sulfate degradation [Villani 2000, Bonuccelli 2001]; the enzyme is involved in the catabolism of the mucopolysaccharides heparan and dermatan sulfate [Daniele 2002]; the enzyme is involved in the sequential degradation of the glycosaminoglycans heparan sulfate and dermatan sulfate [Parkinson 2004]; involved in the degradation of the glycosaminoglycans heparan sulfate and dermatan sulfate. An enzyme deficiency causes the lysosomal storage disorder muco-polysaccharidosis type II [Parkinson-Lawrence 2005]; mucopolysaccharidosis type II is a lysosomal storage disorder related to a deficiency in the enzyme iduronate-2-sulfatase [Dean 2006]
Substrates and products in Homo sapiens: O-(alpha-L-idopyranosyluronic acid 2-sulfate)-(1-4)-2,5-anhydro-D-mannitol 6-sulfate + H2O -> O-(alpha-L-idopyranosyluronic acid)-(1-4)-2,5-anhydro-D-mannitol 6-sulfate + sulfate [Di Natale 1981, Yutaka 1982, Wasteson 1982, Archer 1982, Lissens 1984, Bach 1973, Sjoberg 1973, Bielicki 1990, Bielicki 1993, Petruschka 1994, Millat 1997]; O-(alpha-L-idopyranosyluronic acid 2-sulfate)-(1-4)-2,5-anhydro-D-mannitol + H2O -> O-(alpha-L-idopyranosyluronic acid)-(1-4)-2,5-anhydro-D-mannitol + sulfate [Bielicki 1990]; O-(alpha-L-iduronic acid 2-sulfate)-(1-3)-2,5-anhydro-D-talitol 4-sulfate + H2O -> O-(alpha-L-iduronic acid)-(1-3)-2,5-anhydro-D-talitol 4-sulfate + sulfate [Bielicki 1990]; O-(alpha-L-iduronic acid 2-sulfate)-(1-4)-D-O-(alpha 2-sulfaminoglucosamine 6-sulfate)-(1-4)-L-O-(alpha-L-iduronic acid 2-sulfate)-D-O-2,5-anhydro-mannitol 6-sulfate + H2O -> O-(alpha-L-iduronic acid)-(1-4)-D-O-(alpha 2-sulfaminoglucosamine 6-sulfate)-(1-4)-L-O-(alpha-L-iduronic acid)-D-O-2,5-anhydro-mannitol 6-sulfate + sulfate [Bielicki 1990]; O-(alpha-L-iduronic acid 2-sulfate)-(1-4)-D-O-(alpha 2-sulfaminoglucosamine 6-sulfate)-(1-4)-O-(beta-D-glucuronic acid or L-iduronic acid)-(1-4)-D-O-(alpha-N-acetylglucosamine)-(1-3)-D-O-gulonic acid + H2O -> O-(alpha-L-iduronic acid)-(1-4)-D-O-(alpha 2-sulfaminoglucosamine 6-sulfate)-(1-4)-O-(beta-D-glucuronic acid or L-iduronic acid)-(1-4)-D-O-(alpha-N-acetylglucosamine)-(1-3)-D-O-gulonic acid + sulfate [Bielicki 1990]; O-(alpha-L-iduronic acid 2-sulfate)-(1-4)-D-O-(alpha glucosamine 6-sulfate)-(1-4)-L-O-(alpha-L-iduronic acid 2-sulfate)-D-O-2,5-anhydro-mannitol 6-sulfate + H2O -> O-(alpha-L-iduronic acid)-(1-4)-D-O-(alpha glucosamine 6-sulfate)-(1-4)-L-O-(alpha-L-iduronic acid)-D-O-2,5-anhydro-mannitol 6-sulfate + sulfate [Bielicki 1990]; O-(alpha-L-iduronic acid 2-sulfate)-(1-4)-D-O-(alpha-N-acetylglucosamine 6-sulfate)-(1-4)-L-O-(alpha-L-iduronic acid 2-sulfate)-D-O-2,5-anhydro-mannitol 6-sulfate + H2O -> O-(alpha-L-iduronic acid)-(1-4)-D-O (alpha N-acetylglucosamine 6-sulfate)-(1-4)-L-O-(alpha-L-iduronic acid)-D-O-2,5-anhydro-mannitol 6-sulfate + sulfate [Bielicki 1990]; dermatan sulfate + H2O -> dermatan + sulfate [Bielicki 1993, Lau 2008, Keeratichamroen 2008]; heparan sulfate + H2O -> dermatan + sulfate [Bielicki 1993, Lau 2008, Keeratichamroen 2008]; heparin + H2O -> desulfated heparin + sulfate [Bielicki 1993]; O-(alpha-L-idopyranosyluronic acid-2-sulfate)-(1-4)-2,5 anhydromannose-6-sulfate -> ? [Villani 2000]
Substrates and products in Homo sapiens: 4-methylumbelliferyl-alpha-iduronide 2-sulfate + H2O -> 4-methylumbelliferyl-alpha-iduronide + sulfate [Keeratichamroen 2008]; 4-methylumbelliferyl-alpha-iduronide-2-sulfate + H2O -> 4-methylumbelliferyl-alpha-iduronide + sulfate [Cordoba-Ruiz 2009]; 4-methylumbelliferyl-alpha-L-iduronide-2-sulfate + H2O -> 4-methylumbelliferyl-alpha-L-iduronide + sulfate [Lu 2010, Lualdi 2010]; 4-methylumbelliferyl-alpha-L-iduronate 2-sulfate + H2O -> 4-methylumbelliferol + L-iduronate 2-sulfate (artificial substrate) [Sosa 2011]; 4-methylumbelliferyl-alpha-iduronate 2-sulfate + H2O -> 4-methylumbelliferyl-alpha-iduronate + sulfate [Morales-Alvarez 2013, Lee 2015]; 4-methylumbelliferyl-alpha-idopyranosiduronic acid 2-sulfate + H2O -> 4-methylumbelliferyl-alpha-iduronate + sulfate [Pimentel 2018]; 4-methylumbelliferyl-alpha-L-iduronate 2-sulfate + H2O -> 4-methylumbelliferol + L-iduronate 2-sulfate [Demydchuk 2017]; mechanism follows a SN2 nucleophilic attack of the formylglycine FGH84 on the sulfur atom to generate the covalent formylglycine-S adduct, followed by elimination of bound sulfate and rehydration of the resultant formylglycine aldehyde. Residues H229, H138, D334 and K347 are likely to play active roles in proton transfer or activation of water during the reaction cycle [Demydchuk 2017]
Metals and ions in Homo sapiens: Mn2+ (stimulates at 2 mM) [Bielicki 1990]; effect of IDS on insulin secretion does not result from increased intracellular Ca2+ signaling [Piquer 2009]
Inhibitors (-) in Homo sapiens: NaCl [Di Natale 1981, Bielicki 1990, Bielicki 1993]; phosphate [Di Natale 1981, Wasteson 1982, Lissens 1984, Bielicki 1990, Bielicki 1993]; SO42- [Di Natale 1981, Wasteson 1982, Bielicki 1990, Bielicki 1993]; Cd2+ [Yutaka 1982]; citrate [Yutaka 1982]; Cl- (at high concentration) [Yutaka 1982]; Cu2+ [Yutaka 1982, Bielicki 1990, Bielicki 1993]; Fe3+ [Yutaka 1982]; Hg2+ [Yutaka 1982]; NaCl (inhibits at 10-100 mM) [Yutaka 1982]; nitrocatechol sulfate (competitive inhibitor) [Yutaka 1982]; Phenolphthalein disulfate [Yutaka 1982]; Zn2+ [Yutaka 1982]; Cl- [Wasteson 1982, Lissens 1984]; NaCl (due to Cl-) [Archer 1982, Lissens 1984]; chondroitin 4-sulfate (at 0.1 mM) [Lissens 1984]; chondroitin 6-sulfate (at 0.1 mM) [Lissens 1984]; heparan sulfate [Lissens 1984]; SO42- (organic sulfates) [Lissens 1984]; N-actetylglucosamine 6-sulfate-(1-4)-2,5-anhydro-D-mannitol 6-sulfate (competitive inhibitor) [Bielicki 1990]; O-(alpha-L-idopyranosyluronic acid 2-sulfate)-(1-4)-2,5-anhydro-D-mannitol (competitive inhibitor) [Bielicki 1990]; O-(alpha-L-idopyranosyluronic acid 2-sulfate)-(1-4)-2,5-anhydro-D-mannitol 6-sulfate (competitive inhibitor) [Bielicki 1990]; O-(alpha-L-idopyranosyluronic acid)-(1-4)-2,5-anhydro-D-mannitol 6-sulfate (competitive inhibitor) [Bielicki 1990]
KM in Homo sapiens: 0.013 mM for O-(alpha-L-idopyranosyluronic acid 2-sulfate)-(1-4)-2,5-anhydro-D-mannitol 6-sulfate (form A) [Di Natale 1981]; 0.015 mM for O-(alpha-L-idopyranosyluronic acid 2-sulfate)-(1-4)-2,5-anhydro-D-mannitol 6-sulfate (form B) [Di Natale 1981]; 0.01-0.02 mM for sulfoiduronyl sulfoanhydromannitol [Yutaka 1982]; 0.012 mM for O-(alpha-L-idopyranosyluronic acid 2-sulfate)-(1-4)-2,5-anhydro-D-mannitol 6-sulfate (in presence of 7 mM NaCl) [Wasteson 1982]; 0.043 mM for O-(alpha-L-idopyranosyluronic acid 2-sulfate)-(1-4)-2,5-anhydro-D-mannitol 6-sulfate (in presence of 70 mM NaCl) [Wasteson 1982]; 0.0115 mM for O-(alpha-L-idopyranosyluronic acid 2-sulfate)-(1-4)-2,5-anhydro-D-mannitol 6-sulfate (pool 1 from urine) [Lissens 1984]; 0.013 mM for O-(alpha-L-idopyranosyluronic acid 2-sulfate)-(1-4)-2,5-anhydro-D-mannitol 6-sulfate (pool 2 in urine) [Lissens 1984]; 0.0007-0.0011 mM for O-(alpha-L-iduronic acid 2-sulfate)-(1-3)-2,5-anhydro-D-talitol 4-sulfate (pH dependent) [Bielicki 1990]; 0.0014 mM for O-(alpha-L-iduronic acid 2-sulfate)-(1-4)-D-O-(alpha 2-sulfaminoglucosamine 6-sulfate)-(1-4)-L-O-(alpha-L-iduronic acid 2-sulfate)-D-O-2,5-anhydro-mannitol 6-sulfate (pH dependent) [Bielicki 1990]; 0.0019 mM for O-(alpha-L-iduronic acid 2-sulfate)-(1-4)-D-O-(alpha 2-sulfaminoglucosamine 6-sulfate)-(1-4)-O-(beta-D-glucuronic acid or L-iduronic acid)-(1-4)-D-O-(alpha-N-acetylglucosamine)-(1-3)-D-O-gulonic acid (pH dependent) [Bielicki 1990]; 0.0025 mM for O-(alpha-L-iduronic acid 2-sulfate)-(1-4)-D-O-(alpha glucosamine 6-sulfate)-(1-4)-L-O-(alpha-L-iduronic acid 2-sulfate)-D-O-2,5-anhydro-mannitol 6-sulfate (pH dependent) [Bielicki 1990]; 0.0025-0.01 mM for O-(alpha-L-idopyranosyluronic acid 2-sulfate)-(1-4)-2,5-anhydro-D-mannitol 6-sulfate (pH dependent) [Bielicki 1990]; 0.0031 mM for O-(alpha-L-iduronic acid 2-sulfate)-(1-4)-D-O-(alpha-N-acetylglucosamine 6-sulfate)-(1-4)-L-O-(alpha-L-iduronic acid 2-sulfate)-D-O-2,5-anhydro-mannitol 6-sulfate (pH dependent) [Bielicki 1990]; 0.0192 mM for O-(alpha-L-idopyranosyluronic acid 2-sulfate)-(1-4)-2,5-anhydro-D-mannitol [Bielicki 1990]; 0.133 mM for O-(alpha-L-idopyranosyluronic acid-2-sulfate)-(1-4)-2,5 anhydromannose-6-sulfate (mutant R88H) [Villani 2000]; 0.327 mM for O-(alpha-L-idopyranosyluronic acid-2-sulfate)-(1-4)-2,5 anhydromannose-6-sulfate (wild-type enzyme) [Villani 2000]
Specific activity in Homo sapiens: 0.00083 µmol/min/mg [Yutaka 1982]; 0.006 µmol/min/mg (untreated neuronal cells, comparison to cells after adenoviral infection) [Daniele 2002]; 0.000006-0.00066 µmol/min/mg (hrIDS detection by ELISA-sandwich and fluorometric assay in Pichia pastoris culture samples, substrate is 4-methylumbelliferyl-2-iduronate-2-sulfate, pH not specified in the publication, temperature not specified in the publication, overview) [Sosa 2011]; 0.00063-0.0021 µmol/min/mg (enzyme determination in human plasma samples by a Fluorometric method, and ELISA double sandwich technique after several freeze and thawing cycles, substrate is 4-methylumbelliferyl-2-iduronate-2-sulfate, pH not specified in the publication, temperature not specified in the publication, overview) [Sosa 2011]; 78-94 µmol/min/mg (pH 5.0, 37°C) [Morales-Alvarez 2013]; 0.21 µmol/min/mg (recombinant protein, pH not specified in the publication, temperature not specified in the publication) [Pimentel 2018]; 0.6 µmol/min/mg (20°C, pH 5.0) [Demydchuk 2017]
Function in Homo sapiens: physiological function (recombinant IDS-Like activity increases when passed from culture M6 (11.34 g/l of glycerol) to M7 (25.53 g/l of glycerol), from 14.7 to 29.5 nmol/h/mg of total protein, between the 33 and 47 h of culture. In M8 (40.13 g/l of glycerol), the recombinant IDS-Like activity is 7.3 nmol/h/mg of total protein at 47h of culture. In M9 (83.32 g/l of glycerol), no recombinant IDS-Like activity is detected. Recombinant IDS-Like activity is lower when extra-cellular proteolytic activity increases) [Cordoba-Ruiz 2009]; physiological function (in AAV2/5CMV-hIDS-injected mucopolysaccharidosis type II mice with Hunter syndrome, rescue of brain defects. The central nervous system correction arises from the crossing of the blood-brain barrier by the IDS enzyme) [Polito 2009]; physiological function (overexpression of IDS enhances glucose-induced insulin secretion in INS1E cells by activation of the exocytotic process. IDS overexpression is associated with a gain of function detected by a reduction in heparan sulfate content. IDS potentiates the glucose-stimulated insulin secretory response compared with controls (61%) with no changes in insulin mRNA levels or insulin peptide content. Increase in the number of granules in the immediate vicinity of the plasma membrane in IDS-transfected cells and a decrease in total vesicles per square micrometer. IDS overexpression induces phosphorylation of protein kinase C alpha and its newly myristoylated alanine-rich C kinase substrate, MARCKS) [Piquer 2009]; physiological function (HIRMAb-IDS fusion protein crosses the blood-brain barrier on the endogenous insulin receptor and acts as a molecular Trojan horse to ferry the IDS into brain. The fusion protein is taken up by Hunter fibroblasts, and the accumulation of glycosoaminoglycans in fibroblasts null for the sulfatase is decreased 84% by treatment with the fusion protein. The fusion protein heavy chain reacts with antibodies to both human IgG and human IDS. The fusion protein is a bifunctional molecule and binds both the HIR extracellular domain with comparable affinity to the chimeric HIRMAb and has high IDS enzyme activity) [Lu 2010]; malfunction (Italian Hunter syndrome patients show a lack of concordance between IDS genomic DNA and cDNA: presence of wild-type IDS sequence as well as the mutated sequence in cDNA from one or more tissues, but no wild-type IDS sequence is evident in the genomic DNAs derived from these patients, a correction mechanism such as RNA editing may potentially account for this. These Hunter syndrome patients are hemizygous respectively for a nonsense mutation (c.22C>T,p.R8X) and a frameshift micro-insertion (c.10insT,p.P4Sfs) in their genomic DNA. Since both p.R8X mutations are inherited from carrier mothers, somatic mosaicism can be excluded) [Lualdi 2010]
Function in Homo sapiens: physiological function (a deficiency of iduronate-2-sulfatase causes mucopolysaccharidosis type II (Hunter syndrome), which is a progressive, multisystemic disease: patients with the severe form of the disease have cognitive impairment and typically die in the second decade of life, whereas patients with the less severe form do not experience significant cognitive involvement and may survive until the fifth or sixth decade of life) [Jones 2009]; physiological function (mucopolysaccharidosis type II carriers show lower plasma and leukocyte IDS activities but this reduction is generally associated neither with age, changes in levels of urinary glycosaminoglycans nor with the occurrence of clinical manifestations) [Schwartz 2009]; physiological function (a 6-year-old male suffering from a severe type of Hunter disease (deficiency of IDS) with cord blood stem cell transplantation died at 10 months post-therapy due to a laryngeal post-transplantation lymphoproliferative disorder) [Araya 2009]; physiological function male patients, ages 21-53 years, receiving weekly intravenous infusions of 0.5 mg/kg idursulfase for 12 months, show significant reductions in lysosomal storage and several clinical improvements. Idursulfase is generally well-tolerated. Infusion-related reactions occur in 50% of patients and are mostly mild with transient skin reactions that do not require medical intervention. Two infusion-related reactions are assessed as serious (urticaria and vasovagal syncope) [Okuyama 2010]; malfunction (Hunter syndrome is caused by a deficiency of the lysosomal enzyme iduronate-2-sulfatase. In the absence of sufficient enzyme activity, glycosaminoglycans accumulate in the lysosomes. Complete deletions of the I2S gene (IDS) always result in a severe phenotype, as do complex rearrangements of IDS. Several missense mutations are associated with a severe phenotype (p.R468Q,89-94 p.R468W,95-99 and p.S333L96,100), although each one has in patients with an intermediate or attenuated phenotypes. The mutation c.1122C3T (which creates an alternate splice site with the loss of 20 amino acids) is primarily associated with the attenuated phenotype) [Muenzer 2009]; malfunction (mucopolysaccharidosis, MPS, type II is caused by mutations in the lysosomal enzyme, iduronate-2-sulfatase. MPS-II affects the brain and enzyme replacement therapy is ineffective for the brain, because the enzyme does not cross the blood-brain barrier) [Lu 2011]; malfunction (iduronate-2-sulfate sulfatase, IDS, deficiency causes the Hunter syndrome ormucopolysaccharidosis type II) [Sosa 2011]
Function in Homo sapiens: development of an expression system for human recombinant IDS in Pichia pastoris and of a detection method for enzyme detection during production and purification processes, which can be used also to measure the enzyme in human fluids, immunoquantification assay using rabbit IgG and chicken IgY, overview [Sosa 2011]
Expression in Homo sapiens: up-regulated (IDS-Like expression is induced by methanol addition) [Cordoba-Ruiz 2009]; down-regulated (no IDS expression in the brain samples of the control (wild-type and idsy/-) or treated (after 1 month or 18 months of AAV2/5CMV-hIDS therapy) mice) [Polito 2009]; up-regulated (IDS expression in the liver and lungs of the control (wild-type and idsy/-) or treated (after 1 month or 18 months of AAV2/5CMV-hIDS therapy) mice) [Polito 2009]; up-regulated (IDS expression restrictedly observed in human pancreatic islet) [Piquer 2009]; down-regulated (although IDS transcript levels are reduced (51-71% normal) in Hunter syndrome patients, some wild-type IDS protein is detectable) [Lualdi 2010]; presence of wild-type IDS mRNA-transcripts in Hunter syndrome patients, but no wild-type IDS genomic sequence detectable [Lualdi 2010]
Localisation in Homo sapiens: lysosome [Di Natale 1981, Yutaka 1982, Wasteson 1982, Archer 1982, Lissens 1984, Di Natale 1985, Bach 1973, Sjoberg 1973, Bielicki 1990, Bielicki 1993, Petruschka 1994, Millat 1997, Villani 2000, Okuyama 2010, Muenzer 2009, Pimentel 2018]
Source tissue in Homo sapiens: placenta [Di Natale 1981, Archer 1982, Di Natale 1985, Bielicki 1990]; liver [Yutaka 1982, Bielicki 1990]; plasma [Wasteson 1982, Parkinson 2004]; amniotic fluid [Archer 1982]; kidney (contains only form A) [Archer 1982]; serum (distribution of the forms A, B and C in body fluids) [Archer 1982]; serum (contains only form C) [Archer 1982]; urine [Archer 1982, Lissens 1984]; skin (cultured fibroblasts) [Bach 1973, Sjoberg 1973, Petruschka 1994]; kidney [Bielicki 1990, Daniele 2002]; lung [Bielicki 1990]; neuroblastoma cell [Daniele 2002]; lymphocyte [Pan 2000]; peripheral blood [Pan 2000]; blood (patients with mucopolysaccharidosis type II) [Dean 2006]; epithelium primary epithelial cell, highest activity of galacose 6-sulfatase and aryl sulfatase B of all the cell lines tested [Bhattacharyya 2007]; HCC-1937 cell [Bhattacharyya 2007]; MCF-10A cell [Bhattacharyya 2007]; MCF-7 cell remarkably low activity of arylsulfatase A, arylsulfatase B, galacose 6-sulfatase and steryl sulfatase, but not iduronate 2-sulfatase [Bhattacharyya 2007]; myoepithelium primary myoepithelial cell, highest activity of steryl sulfatase and aryl sulfatase B of all the cell lines tested [Bhattacharyya 2007]; T-47D cell remarkably low activity of arylsulfatase A, arylsulfatase B, galacose 6-sulfatase and steryl sulfatase, but not iduronate 2-sulfatase [Bhattacharyya 2007]; leukocyte [Keeratichamroen 2008, Schwartz 2009]; blood [Polito 2009]; pancreatic islet [Piquer 2009]; blood plasma [Schwartz 2009]; brain (IDS is present in many cells of the mucopolysaccharidosis type II post-cord blood stem cell transplantation patient as well as in the non-mucopolysaccharidosis type II control. Many IDS-immunoreactive large cells are found in the non-mucopolysaccharidosis type II control, whereas only a few IDS-immunoreactive small cells are found in the mucopolysaccharidosis type II post-cord blood stem cell transplantation patient. Most IDS-positive small cells are localized in perivascular spaces in the mucopolysaccharidosis type II post-cord blood stem cell transplantation patient. Many of them are in the distended Virchow-Robin spaces, and some of them in the brain parenchyma. No IDS-immunoreactive neurons in the mucopolysaccharidosis type II post-cord blood stem cell transplantation patient. IDS is present exclusively in CD68-positive microglia/monocytes in the brain of Hunter disease patient, whereas that in the normal brain is also detected in neurons and oligodendrocytes) [Araya 2009]
Source tissue in Homo sapiens: fibroblast (control) [Araya 2009]; hepatocyte (IDS enzyme activity in mucopolysaccharidosis type II patient at 10 months post-cord blood stem cell transplantation) [Araya 2009]; Kupffer cell (IDS enzyme activity in mucopolysaccharidosis type II patient at 10 months post-cord blood stem cell transplantation) [Araya 2009]; liver (IDS enzyme activity in mucopolysaccharidosis type II patient at 10 months post-cord blood stem cell transplantation reaches about 40% of the normal control level) [Araya 2009]; in cerebrum, very low IDS enzyme activity in mucopolysaccharidosis type II patient at 10 months post-cord blood stem cell transplantation, IDS enzyme activity reaches only 1% of the normal control level [Araya 2009]; commercial preparation (recombinant enzyme) [Sosa 2011]; development of an ELISA system to detect and quantify IDS with IgY antibodies, overview [Sosa 2011]; commercial preparation [Demydchuk 2017]
Post-translational modification in Homo sapiens: glycoprotein (contains sialic acid residues) [Di Natale 1981, Wasteson 1982, Archer 1982]; glycoprotein eight glycosylation sites [Bielicki 1993]; glycoprotein (eight glycosylation sites) [Millat 1997]; glycoprotein [Parkinson-Lawrence 2005]; proteolytic modification (proteolytic maturation of 78000 Da precursor form to 46000-48000 and 55000 Da mature forms) [Chang 2007]; glycoprotein (deglycosylation with PNGase leads to a decrease in molecular mass from 76000 Da to 58000 Da) [Demydchuk 2017]

References:
[Di Natale 1981] Di Natale, P.; Ronsisvalle, L. Identification and partial characterization of two enzyme forms of iduronate sulfatase from human placenta (1981), Biochim. Biophys. Acta, 661, 106-111.
[Yutaka 1982] Yutaka, T.; Fluharty, A.L.; Stevens, R.L.; Kihara, H. Purification and some properties of human liver iduronate sulfatase (1982), J. Biochem., 91, 433-441.
[Wasteson 1982] Wasteson, A.; Neufeld, E.F. Iduronate sulfatase from human plasma (1982), Methods Enzymol., 83, 573-578.
[Archer 1982] Archer, I.M.; Harper, P.S.; Wusteman, F.S. Multiple forms of iduronate 2-sulphate sulphatase in human tissues and body fluids (1982), Biochim. Biophys. Acta, 708, 134-140.
[Lissens 1984] Lissens, W.; Zenati, A.; Liebaers, I. Polyclonal antibodies against iduronate 2-sulphate sulphatase from human urine (1984), Biochim. Biophys. Acta, 801, 365-371.
[Di Natale 1985] Di Natale, P.; Daniele, A. Iduronate sulfatase from human placenta (1985), Biochim. Biophys. Acta, 839, 258-261.
[Bach 1973] Bach, G.; Eisenberg, F., Jr.; Cantz, M.; Neufeld, E.F. The defect in the Hunter syndrome: deficiency of sulfoiduronate sulfatase (1973), Proc. Natl. Acad. Sci. USA, 70, 2134-2138.
[Sjoberg 1973] Sjoberg, I.; Fransson, L.A.; Matalon, R.; Dorfman, A. Hunter's syndrome: a deficiency of L-idurono-sulfate sulfatase (1973), Biochem. Biophys. Res. Commun., 54, 1125-1132.
[Bielicki 1990] Bielicki, J.; Freeman, C.; Clements, P.R.; Hopwood, J.J. Human liver iduronate-2-sulphatase. Purification, characterization and catalytic properties (1990), Biochem. J., 271, 75-86.
[Bielicki 1993] Bielicki, J.; Hopwood, J.J.; Wilson, P.J.; Anson, D.S. Recombinant human iduronate-2-sulphatase: correction of mucopolysaccharidosis-type II fibroblasts and characterization of the purified enzyme (1993), Biochem. J., 289, 241-246.
[Petruschka 1994] Petruschka, L.; Zschiesche, M.; Bielicki, J.; Seidlitz, G.; Machill, G.; Hopwood, J.J.; Herrmann, F.H. Mucopolysaccharidosis type II (Hunter syndrome): characterization of the iduronate-2-sulphatase in MPS II skin fibroblasts (1994), J. Inherit. Metab. Dis., 17, 89-92.
[Millat 1997] Millat, G.; Froissart, R.; Maire, I.; Bozon, D. Characterization of iduronate sulphatase mutants affecting N-glycosylation sites and the cysteine-84 residue (1997), Biochem. J., 326, 243-247.
[Villani 2000] Villani, G.R.; Daniele, A.; Balzano, N.; Di Natale, P. Expression of five iduronate-2-sulfatase site-directed mutations (2000), Biochim. Biophys. Acta, 1501, 71-80.
[Bonuccelli 2001] Bonuccelli, G.; Di Natale, P.; Corsolini, F.; Villani, G.; Regis, S.; Filocamo, M. The effect of four mutations on the expression of iduronate-2-sulfatase in mucopolysaccharidosis type II (2001), Biochim. Biophys. Acta, 1537, 233-238.
[Daniele 2002] Daniele, A.; Tomanin, R.; Villani, G.R.; Zacchello, F.; Scarpa, M.; Di Natale, P. Uptake of recombinant iduronate-2-sulfatase into neuronal and glial cells in vitro (2002), Biochim. Biophys. Acta, 1588, 203-209.
[Kim 2003] Kim, C.H.; Hwang, H.Z.; Song, S.M.; Paik, K.H.; Kwon, E.K.; Moon, K.B.; Yoon, J.H.; Han, C.K.; Jin, D.K. Mutational spectrum of the iduronate 2 sulfatase gene in 25 unrelated Korean Hunter syndrome patients: identification of 13 novel mutations (2003), Hum. Mutat., 21, 449-450.
[Pan 2000] Pan, D.; Jonsson, J.J.; Braun, S.E.; McIvor, R.S.; Whitley, C.B. "Supercharged Cells" for delivery of recombinant human iduronate-2-sulfatase (2000), Mol. Genet. Metab., 70, 170-178.
[Parkinson 2004] Parkinson, E.J.; Muller, V.; Hopwood, J.J.; Brooks, D.A. Iduronate-2-sulphatase protein detection in plasma from mucopolysaccharidosis type II patients (2004), Mol. Genet. Metab., 81, 58-64.
[Parkinson-Lawrence 2005] Parkinson-Lawrence, E.; Turner, C.; Hopwod, J.; Brooks, D. Analysis of normal and mutant iduronate-2-sulphatase conformation (2005), Biochem. J., 386, 395-400.
[Dean 2006] Dean, C.J.; Bockmann, M.R.; Hopwood, J.J.; Brooks, D.A.; Meikle, P.J. Detection of mucopolysaccharidosis type II by measurement of iduronate-2-sulfatase in dried blood spots and plasma samples (2006), Clin. Chem., 52, 643-649.
[Bhattacharyya 2007] Bhattacharyya, S.; Tobacman, J.K. Steroid sulfatase, arylsulfatases A and B, galactose-6-sulfatase, and iduronate sulfatase in mammary cells and effects of sulfated and non-sulfated estrogens on sulfatase activity (2007), J. Steroid Biochem. Mol. Biol., 103, 20-34.
[Lin 2006] Lin, S.P.; Chang, J.H.; Lee-Chen, G.J.; Lin, D.S.; Lin, H.Y.; Chuang, C.K. Detection of Hunter syndrome (mucopolysaccharidosis type II) in Taiwanese: biochemical and linkage studies of the iduronate-2-sulfatase gene defects in MPS II patients and carriers (2006), Clin. Chim. Acta, 369, 29-34.
[Chang 2007] Chang, J.; Lin, S.; Chuang, C.; Lee-Chen, G. Characterization of a novel p.S305P and a known c.1006+5G>C splice site mutation in human iduronate-2-sulfatase associated with mucopolysaccharidosis type II (2007), Clin. Chim. Acta, 384, 167-170.
[Alves 2006] Alves, S.; Mangas, M.; Prata, M.J.; Ribeiro, G.; Lopes, L.; Ribeiro, H.; Pinto-Basto, J.; Lima, M.R.; Lacerda, L. Molecular characterization of Portuguese patients with mucopolysaccharidosis type II shows evidence that the IDS gene is prone to splicing mutations (2006), J. Inherit. Metab. Dis., 29, 743-754.
[Sukegawa-Hayasaka 2006] Sukegawa-Hayasaka, K.; Kato, Z.; Nakamura, H.; Tomatsu, S.; Fukao, T.; Kuwata, K.; Orii, T.; Kondo, N. Effect of Hunter disease (mucopolysaccharidosis type II) mutations on molecular phenotypes of iduronate-2-sulfatase: enzymatic activity, protein processing and structural analysis (2006), J. Inherit. Metab. Dis., 29, 755-761.
[Lualdi 2006] Lualdi, S.; Pittis, M.G.; Regis, S.; Parini, R.; Allegri, A.E.; Furlan, F.; Bembi, B.; Filocamo, M. Multiple cryptic splice sites can be activated by IDS point mutations generating misspliced transcripts (2006), J. Mol. Med., 84, 692-700.
[Lau 2008] Lau, K.C.; Lam, C.W. Molecular investigations of a novel iduronate-2-sulfatase mutant in a Chinese patient (2008), Clin. Chim. Acta, 392, 8-10.
[Keeratichamroen 2008] Keeratichamroen, S.; Ketudat Cairns, J.R.; Wattanasirichaigoon, D.; Wasant, P.; Ngiwsara, L.; Suwannarat, P.; Pangkanon, S.; Kuptanon, J.; Tanpaiboon, P.; Rujirawat, T.; Liammongkolkul, S.; Svasti, J. Molecular analysis of the iduronate-2-sulfatase gene in Thai patients with Hunter syndrome (2008), J. Inherit. Metab. Dis., Suppl. 2, 303-311.
[Cordoba-Ruiz 2009] Cordoba-Ruiz, H.; Poutou-Pinales, R.; Echeverri-Pena, O.; Algecira-Enciso, N.; Landazuri, P.; Saenz, H.; Barrera-Avellaneda, L. Laboratory scale production of the human recombinant iduronate 2-sulfate sulfatase-Like from Pichia pastoris (2009), Afr. J. Biotechnol., 8, 1786-1792.
[Polito 2009] Polito, V.A.; Cosma, M.P. IDS crossing of the blood-brain barrier corrects CNS defects in MPSII mice (2009), Am. J. Hum. Genet., 85, 296-301.
[Piquer 2009] Piquer, S.; Casas, S.; Quesada, I.; Nadal, A.; Julia, M.; Novials, A.; Gomis, R. Role of iduronate-2-sulfatase in glucose-stimulated insulin secretion by activation of exocytosis (2009), Am. J. Physiol. Endocrinol. Metab., 297, E793-E801.
[Lu 2010] Lu, J.Z.; Hui, E.K.; Boado, R.J.; Pardridge, W.M. Genetic engineering of a bifunctional IgG fusion protein with iduronate-2-sulfatase (2010), Bioconjug. Chem., 21, 151-156.
[Lualdi 2010] Lualdi, S.; Tappino, B.; Di Duca, M.; Dardis, A.; Anderson, C.J.; Biassoni, R.; Thompson, P.W.; Corsolini, F.; Di Rocco, M.; Bembi, B.; Regis, S.; Cooper, D.N.; Filocamo, M. Enigmatic In Vivo iduronate-2-sulfatase (IDS) mutant transcript correction to wild-type in Hunter syndrome (2010), Hum. Mutat., 31, E1261-E1285.
[Jones 2009] Jones, S.A.; Almassy, Z.; Beck, M.; Burt, K.; Clarke, J.T.; Giugliani, R.; Hendriksz, C.; Kroepfl, T.; Lavery, L.; Lin, S.P.; Malm, G.; Ramaswami, U.; Tincheva, R.; Wraith, J.E.; Wraith, J.E. Mortality and cause of death in mucopolysaccharidosis type II-a historical review based on data from the Hunter Outcome Survey (HOS) (2009), J. Inherit. Metab. Dis., 32, 534-543.
[Schwartz 2009] Schwartz, I.V.; Pinto, L.L.; Breda, G.; Lima, L.; Ribeiro, M.G.; Mota, J.G.; Acosta, A.X.; Correia, P.; Horovitz, D.D.; Porciuncula, C.G.; Lipinski-Figueiredo, E.; Fett-Conte, A.C.; Sobrinho, R.P.; Norato, D.Y.; Paula, A.C.; Kim, C.A.; Duarte, A.R.; Boy, R.; Leistner-Segal, S.; Burin, M.G.; Giugliani, R. Clinical and biochemical studies in mucopolysaccharidosis type II carriers (2009), J. Inherit. Metab. Dis., 32, 732-738.
[Araya 2009] Araya, K.; Sakai, N.; Mohri, I.; Kagitani-Shimono, K.; Okinaga, T.; Hashii, Y.; Ohta, H.; Nakamichi, I.; Aozasa, K.; Taniike, M.; Ozono, K. Localized donor cells in brain of a Hunter disease patient after cord blood stem cell transplantation (2009), Mol. Genet. Metab., 98, 255-263.
[Okuyama 2010] Okuyama, T.; Tanaka, A.; Suzuki, Y.; Ida, H.; Tanaka, T.; Cox, G.; Eto, Y.; Orii, T. Japan Elaprase Treatment (JET) study: idursulfase enzyme replacement therapy in adult patients with attenuated Hunter syndrome (Mucopolysaccharidosis II, MPS II) (2010), Mol. Genet. Metab., 99, 18-25.
[Muenzer 2009] Muenzer, J.; Beck, M.; Eng, C.M.; Escolar, M.L.; Giugliani, R.; Guffon, N.H.; Harmatz, P.; Kamin, W.; Kampmann, C.; Koseoglu, S.T.; Link, B.; Martin, R.A.; Molter, D.W.; Munoz Rojas, M.V.; Ogilvie, J.W.; Parini, R.; Ramaswami, U.; Scarpa, M.; Schwartz, I.V.; Wood, R.E.; Wraith, E. Multidisciplinary management of Hunter syndrome (2009), Pediatrics, 124, e1228-e1239.
[Lu 2011] Lu, J.Z.; Boado, R.J.; Hui, E.K.; Zhou, Q.H.; Pardridge, W.M. Expression in CHO cells and pharmacokinetics and brain uptake in the Rhesus monkey of an IgG-iduronate-2-sulfatase fusion protein (2011), Biotechnol. Bioeng., 108, 1954-1964.
[Sosa 2011] Sosa, A.C.; Espejo, A.J.; Rodriguez, E.A.; Lizaraso, L.M.; Rojas, A.; Guevara, J.; Echeverri, O.Y.; Barrera, L.A. Development of a sandwich enzyme linked immunosorbent assay (ELISA) for the quantification of iduronate-2-sulfate sulfatase (2011), J. Immunol. Methods, 368, 64-70.
[Morales-Alvarez 2013] Morales-Alvarez, E.D.; Rivera-Hoyos, C.M.; Baena-Moncada, A.M.; Landazuri, P.; Poutou-Pinales, R.A.; Saenz-Suarez, H.; Barrera, L.A.; Echeverri-Pena, O.Y. Low-scale expression and purification of an active putative iduronate 2-sulfate sulfatase-Like enzyme from Escherichia coli K12 (2013), J. Microbiol., 51, 213-221.
[Zuber 2014] Zuber, Z.; RodzynskaSwiatowska, A.; Jurecka, A.; Tylki-Szymanska, A. The effect of recombinant human iduronate-2-sulfatase (idursulfase) on growth in young patients with mucopolysaccharidosis type II (2014), PLoS ONE, 9, e85074.
[Pimentel 2018] Pimentel, N.; Rodriguez-Lopez, A.; Diaz, S.; Losada, J.C.; Diaz-Rincon, D.J.; Cardona, C.; Espejo-Mojica, A.J.; Ramirez, A.M.; Ruiz, F.; Landazuri, P.; Poutou-Pinales, R.A.; Cordoba-Ruiz, H.A.; Almeciga-Diaz, C.J.; Barrera-Avellaneda, L.A. Production and characterization of a human lysosomal recombinant iduronate-2-sulfatase produced in Pichia pastoris (2018), Biotechnol. Appl. Biochem., 65, 655-664 .
[Lee 2015] Lee, K.; Jun, S.H.; Song, S.H.; Park, H.D.; Park, K.U.; Song, J. Direct assay of iduronate-2-sulfatase for Hunter disease using UPLC-tandem mass spectrometry and fluorogenic substrate (2015), Clin. Biochem., 48, 1350-1353 .
[Mashima 2018] Mashima, R.; Ohira, M.; Okuyama, T.; Tatsumi, A. Quantification of the enzyme activities of iduronate-2-sulfatase, N-acetylgalactosamine-6-sulfatase and N-acetylgalactosamine-4-sulfatase using liquid chromatography-tandem mass spectrometry (2018), Mol. Genet. Metab. Rep., 14, 36-40 .
[Demydchuk 2017] Demydchuk, M.; Hill, C.; Zhou, A.; Bunkoczi, G.; Stein, P.; Marchesan, D.; Deane, J.; Read, R. Insights into Hunter syndrome from the structure of iduronate-2-sulfatase (2017), Nat. Commun., 8, 15786 .
[Saito 2016] Saito, S.; Ohno, K.; Okuyama, T.; Sakuraba, H. Structural basis of mucopolysaccharidosis type II and construction of a database of mutant iduronate 2-sulfatases (2016), PLoS ONE, 11, e0163964 .